GATA6 (Homo sapiens): relations recorded in PhosphoSitePlus

GATA6 has its phosphorylation controlled by AKT2 [PMID 25969542]; GSK3B [PMID 22617229, 24670416, 27251275, 27273097]; MAPK1 [PMID 18454176, 18669648, 20068231, 21712546]; MAPK3 [PMID 18454176, 18669648, 20068231, 21712546].